A drug

[Properties]
Formula: C31H39N3O4
Exact mass: 517.2941
Mol weight: 517.66

[Efficacy]
Prokinetic, Dopamine receptor antagonist

[Targets]
DRD2
DRD3

[Pathways of the targets]
Neuroactive ligand-receptor interaction (hsa04080)
Dopaminergic synapse (hsa04728)

This drug is Trazpiroben (USAN/INN).
KEGG drug D11982

[Classification]
Target-based classification of drugs > G Protein-coupled receptors > Rhodopsin family > Dopamine > DRD2
Target-based classification of drugs > G Protein-coupled receptors > Rhodopsin family > Dopamine > DRD3

[Comment]
Treatment of gastrointestinal (GI) motility disorders

[Cross-references]
CAS: 1352993-39-5
PubChem: 497620395
